The Integral Membrane Protein, DUF1129 (DUF1129) Family (TC 9.B.182)

Transporter Classification Database family. Class 9: Incompletely Characterized Transport Systems; subclass 9.B: Putative transport proteins.

The DUF1129 family consists of many proteins, particularly from Firmicutes, that usually have 4 or 6 TMSs C-terminal to a hydrophilic domain.